(R)-pantothenate biosynthesis in Methylobacillus flagellatus (strain ATCC 51484 / DSM 6875 / VKM B-1610 / KT)

Class: Cofactor biosynthesis

Sub-pathway: (R)-pantoate from 3-methyl-2-oxobutanoate
Step 1 of 2: 3-methyl-2-oxobutanoate hydroxymethyltransferase, gene panB (Mfla_0597), UniProt Q1H3S0, EC 2.1.2.11
  (6R)-5,10-methylene-5,6,7,8-tetrahydrofolate + 3-methyl-2-oxobutanoate + H2O = 2-dehydropantoate + (6S)-5,6,7,8-tetrahydrofolate [RHEA:11824]
  Cofactors: Mg(2+)
  Location: Cytoplasm
  Function: Catalyzes the reversible reaction in which hydroxymethyl group from 5,10-methylenetetrahydrofolate is transferred onto alpha-ketoisovalerate to form ketopantoate.
  Evidence for the pathway: by sequence model

Sub-pathway: beta-alanine from L-aspartate
Step 1 of 1: Aspartate 1-decarboxylase, gene panD (Mfla_0594), UniProt Q1H3S3, EC 4.1.1.11
  L-aspartate + H(+) = beta-alanine + CO2 [RHEA:19497]
  Cofactors: pyruvate
  Location: Cytoplasm
  Function: Catalyzes the pyruvoyl-dependent decarboxylation of aspartate to produce beta-alanine.
  Evidence for the pathway: by sequence model

Sub-pathway: (R)-pantothenate from (R)-pantoate and beta-alanine
Step 1 of 1: Pantothenate synthetase, gene panC (Mfla_0596), UniProt Q1H3S1, EC 6.3.2.1
  (R)-pantoate + beta-alanine + ATP = (R)-pantothenate + AMP + diphosphate + H(+) [RHEA:10912]
  Location: Cytoplasm
  Evidence for the pathway: by sequence model
